Organism: Cellvibrio japonicus (strain Ueda107) (Pseudomonas fluorescens subsp. cellulosa)

Sub-pathway: O-succinyl-L-homoserine from L-homoserine
Step 1 of 1: Homoserine O-succinyltransferase, gene metXS (CJA_0119), UniProt B3PFK3, EC 2.3.1.46
  L-homoserine + succinyl-CoA = O-succinyl-L-homoserine + CoA [RHEA:22008]
  Location: Cytoplasm
  Evidence for the pathway: by sequence model

Pathway: L-methionine biosynthesis via de novo pathway (amino-acid biosynthesis) in Cellvibrio japonicus (strain Ueda107) (Pseudomonas fluorescens subsp. cellulosa).
